2-Oxo-glutaric acid + L-O-Phospho-serine = L-Glutamic acid + 3-Phospho-hydroxy-pyruvic acid ( Glycine and Serine metabolism )

Organism: Homo sapiens
Source: INOH (Pathway Commons 12) MI0025516

Steps:

1. Transference
Inputs: L-Glutamic acid + 3-Phospho-hydroxy-pyruvic acid
Outputs: L-O-Phospho-serine + 2-Oxo-glutaric acid
Reversible.
Location: cell
Enzyme or catalyst: PSAT1
Where:
  L-O-Phospho-serine = O-phospho-L-serine
Follows, from another pathway: NAD+ + D-Glycerate 3-phosphate = NADH + 3-Phospho-hydroxy-pyruvic acid ( Glycine and Serine metabolism )

Members (1): PSAT1